# ALS

Organism: Homo sapiens
Source: PhosphoSitePlus disease-associated sites

Proteins with increased modification (3):
- MAPT (microtubule associated protein tau): S404-p increased (Guam ALS/parkinsonism-dementia complex); T181-p increased (Guam ALS/parkinsonism-dementia complex); S396-p increased (Guam ALS/parkinsonism-dementia complex); S422-p increased (Guam ALS/parkinsonism-dementia complex); S262-p increased (Guam ALS/parkinsonism-dementia complex); T231-p increased (Guam ALS/parkinsonism-dementia complex); T175-p increased (T175 phosphorylation induced increased fibril formation in ALS patient samples with cognitive impairment.); T175-p increased (CTE with ALS); T231-p increased (CTE with ALS); PMID 8858002, 19046355, 29298849
- TARDBP (TAR DNA binding protein): S410-p increased; S409-p increased; S409-p increased (phosphorylated and degraded TDP-43 has been found in brains of FTLD and ALS patients); S410-p increased (phosphorylated and degraded TDP-43 has been found in brains of FTLD and ALS patients); S404-p increased; S379-p increased; S403-p increased; PMID 18656473, 19235466, 18546284, 19125255, 26192745
- GFAP (glial fibrillary acidic protein): K339-ac increased; K189-ac increased; K228-ac increased; K154-ac increased; K95-ac increased; K260-ac increased; PMID 24312501

Proteins with other changes (1):
- CCNF (cyclin F): S621-p mutation of site; PMID 29021214
